Reaction: Oxidized glutathione + Pyrimidodiazepine <-> 2 Reduced glutathione + 6-Pyruvoyltetrahydropterin (SABIO-RK)